3-Hydroxy-propanoyl-CoA = Propenoyl-CoA + H2O ( Propanoate metabolism )

Organism: Homo sapiens
Source: INOH (Pathway Commons 12) MI0030607

Steps:

(1) Lyase process
Equation: 3-Hydroxy-propanoyl-CoA <=> H2O + Propenoyl-CoA
Takes place in: cell
Catalyst: ECHS1 | EHHADH | HADHA
Where:
  Propenoyl-CoA = acryloyl-CoA
Follows, from another pathway: Propanoyl-CoA + Acceptor = Propenoyl-CoA + Reduced acceptor ( Propanoate metabolism )

Participating genes (3): ECHS1, EHHADH, HADHA